Steroid synthesis pathway
Role of the androgen signaling axis in genitourinary malignancies. Brian M. Shinder, et al. Transl Cancer Res. 2018 Aug;7(4):1135-1142. PMC6349041, F1

Steroid synthesis pathway. Mineralocorticoid, glucocorticoid, dehydroepiandrosterone, and androstenediol synthesis take place in the adrenal gland. Testosterone is converted to DHT in peripheral tissue. Abiraterone inhibits both the 17α-hydroxylase and 17,20-lyase activity of the cytochrome p450 enzyme CYP17. Orteronel and galeterone have increased specificity for 17,20-lyase relative to 17α-hydroxylase. VT-464 has 10-fold in vitro specificity for the 17,20-lyase reaction over 17α-hydroxylase. Androgens in the 5α-androstenedione pathway for production of DHT are noted with *. 3βHSD, 3β-hydroxysteroid dehydrogenase; SRD5A, steroid 5 alpha reductase; DHT, dihydrotestosterone; DHEA, dehydroepiandrosterone. Reproduced with permission from ().
